phosphatidylglycerol degradation (MetaCyc pathway; reactions matched in BKMS-react)

1. phosphatidylglycerol + H2O = 1,2-sn-diacylglycerol + sn-glycerol-3-phosphate
   enzyme:  (EC 3.1.4); sphingomyelin phosphodiesterase (EC 3.1.4.12) [Homo sapiens SMPD1, ENPP7, SMPD3, SMPD4, SMPD2; Mus musculus Smpd1, Enpp7, Smpd3, Smpd4, Smpd5, Smpd2]; phospholipase C (EC 3.1.4.3) [Homo sapiens SMPD1, PHOSPHO1, SGMS1, SGMS2; Mus musculus Smpd1, Phospho1, Sgms1, Sgms2; Arabidopsis thaliana NPC4, NPC5]
   note: natural substrates, generic
   ids: KEGG R02027; MetaCyc RXN-10807; BRENDA BS430602
Gene names in square brackets are Swiss-Prot proteins with that EC number.